MNXR133411: reaction in the MetaNetX namespace

Reaction: NADH (MNXM10) + 2 ferricyanide (MNXM729731) = H(+) (MNXM1) + 2 ferrocyanide (MNXM729733) + NAD(+) (MNXM8)
Mass and charge balanced.
Compounds:
- NADH (MNXM10; chebi:57945), C21H27N7O14P2, charge -2, SMILES NC(=O)C1=CN([C@@H]2O[C@H](COP(=O)([O-])OP(=O)([O-])OC[C@H]3O[C@@H](N4C=NC5=C4N=CN=C5N)[C@H](O)[C@@H]3O)[C@@H](O)[C@H]2O)C=CC1
- ferricyanide (MNXM729731; chebi:5020), C6FeN6, charge -3, SMILES N#C[Fe-3](C#N)(C#N)(C#N)(C#N)C#N
- H(+) (MNXM1; mnx:PROTON), H, charge 1, SMILES [H+]
- ferrocyanide (MNXM729733; chebi:5032), C6FeN6, charge -4, SMILES N#C[Fe-4](C#N)(C#N)(C#N)(C#N)C#N
- NAD(+) (MNXM8; chebi:57540), C21H26N7O14P2, charge -1, SMILES NC(=O)C1=CC=C[N+]([C@@H]2O[C@H](COP(=O)([O-])OP(=O)([O-])OC[C@H]3O[C@@H](N4C=NC5=C4N=CN=C5N)[C@H](O)[C@@H]3O)[C@@H](O)[C@H]2O)=C1
EC numbers: 1; 1.1.1; 1.11.1.1 (NADH peroxidase); 1.14.13.39 (nitric-oxide synthase (NADPH)); 1.16.1.7 (ferric-chelate reductase (NADH)); 1.18.1.2 (ferredoxin--NADP(+) reductase); 1.6.2.2 (cytochrome-b5 reductase); 1.6.5.9 (NADH:ubiquinone reductase (non-electrogenic)); 1.6.99.3 (Deleted entry)

The same reaction in each source database:
- SABIO-RK 7657: NADH + 2 Hexacyanoferrate(III) = NAD+ + H+ + 2 Hexacyanoferrate(II)
